Relations of Homo sapiens 12-O-D-Glucuronoside-13-hydroxyoctadec-9Z-enoate in Recon X, through Pathway Commons
Pathway Commons derived these pairs by rule from the database's reactions. Any PMIDs belong to those reactions, and may not test the pair.

12-O-D-Glucuronoside-13-hydroxyoctadec-9Z-enoate is produced from UDP-alpha-D-glucuronate(3-) [PMID 10933884].